Schematic diagram on transcript abundance changes of FA synthesis and TAG accumulation pathway genes between mutant cC14TE_B3 and wild-type D
Cellular and Molecular Responses of Dunaliella tertiolecta by Expression of a Plant Medium Chain Length Fatty Acid Specific Acyl-ACP Thioesterase. Huixin Lin, et al. Front Microbiol. 2018;9:619. PMC5893845, F4

Schematic diagram on transcript abundance changes of FA synthesis and TAG accumulation pathway genes between mutant cC14TE_B3 and wild-type D. tertiolecta. Blocks of four squares represent the log2 fold change (cC14TE_B3/wild-type) under nitrogen-replete (+N) condition, (cC14TE_B3/wild-type) under nitrogen-deplete (–N) condition, (–N/+N) in cC14TE_B3, and (–N/+N) in wild-type. Dotted lines represent Pearson’s correlation analysis (0.75 ≥ r ≤ –0.75) between transcript expression levels and total percentages of MCFAs per total lipids DCW. Compounds include: ACP, acyl carrier protein; CoA, coenzyme A; FFA, free fatty acid; G3P, glycerol-3-phosphate; TAG, triacylglycerol. Enzymes include: ACC, acetyl-CoA carboxylase; DGAT, diacylglycerol acyltransferase; ENR, enoyl-ACP reductase; FAT, acyl-ACP thioesterase; GPAT, G3P acyltransferase; HD, hydroxyacyl-ACP dehydrase; KAR, ketoacyl-ACP reductase; KAS, ketoacyl-ACP synthase; LPAAT, lysophosphatidic acid acyltransferase; MAT, malonyl-CoA-ACP transacylase; Δ6D, Δ6-desaturase; Δ9D, stearoyl-CoA-9-desaturase; Δ12D, oleoyl-CoA-12-desaturase; Ω3D, Ω3-desaturase.
